Relations of Homo sapiens MYL12B in PhosphoSitePlus, through Pathway Commons

MYL12B has its phosphorylation controlled by AURKB [PMID 10233893, 10579722, 11278951, 11384979, 11781833, 12185584 and 74 more]; CSNK2A1 [PMID 6593002, 19690332, 23749302, 24275569, 24719451, 25814448 and 2 more]; DAPK1 [PMID 10233893, 10579722, 11278951, 11384979, 11781833, 12185584 and 74 more]; DAPK3 [PMID 10233893, 10579722, 11278951, 11384979, 11781833, 12185584 and 77 more]; ILK [PMID 10233893, 10579722, 11278951, 11384979, 11781833, 12185584 and 77 more]; MAP3K12 [PMID 10233893, 10579722, 11278951, 11384979, 11781833, 12185584 and 77 more]; MYLK [PMID 2526655, 2764880, 2966156, 3079756, 3780718, 3839510 and 88 more]; ROCK1 [PMID 2966156, 3079756, 3839510, 8702756, 9619630, 10233893 and 85 more].